An enzyme

Name of this enzyme: Transferred to 1.17.99.4
EC 1.1.99.19
Class: Oxidoreductases > Acting on the CH-OH group of donors > With unknown physiological acceptors

Comment
  Transferred entry: uracil dehydrogenase. Now EC 1.17.99.4, uracil/thymine dehydrogenase

History
  EC 1.1.99.19 created 1961 as EC 1.2.99.1, transferred 1984 to EC 1.1.99.19, deleted 2006
